Reaction: 3 menaquinone-7 (MNXM12236) [side 1] + 2 Cr(OH)3 (MNXM8466) [side 2] + 2 H2O (WATER) [side 2] = 2 chromic acid (MNXM736618) [side 2] + 3 menaquinol-7 [side 1]
Not balanced or not checked. Transport between compartments.

The same reaction in each source database:
- ModelSEED: 1.5 mql7 [outside] + chromate [inside] = H2O [inside] + 1.5 Menaquinone 7 [outside] + Cr(OH)3 [inside]

Names: Chromium (VI) Reductase; CRMR

Source identifiers: ModelSEED rxn13683
MetaNetX MNXR137637
